A lipid-related gene of Drosophila melanogaster (LIPID MAPS Proteome Database).

Similarity: Belongs to the acyl-CoA oxidase family.
GO function: acyl-CoA dehydrogenase activity (IEA); acyl-CoA oxidase activity (IEA); flavin adenine dinucleotide binding (IEA)
GO process: fatty acid beta-oxidation (IEA)
GO component: peroxisome (IEA)
Domains: Acyl-CoA dehydrogenase/oxidase C-terminal; Acyl-CoA dehydrogenase/oxidase, N-terminal; Acyl-CoA dehydrogenase/oxidase, N-terminal and middle domain; Acyl-CoA oxidase; Acyl-CoA oxidase, C-terminal; Acyl-CoA oxidase/dehydrogenase, central domain; Acyl-coenzyme A oxidase, N-terminal

Together, these records describe CG5009, CG5009 gene product from transcript CG5009-RA (Drosophila melanogaster).